Organism: Mus musculus
Source: PhosphoSitePlus regulatory sites

Modified sites with a known effect (2):
- T152 phosphorylation: FSPLVTStIKTEDVV | function: molecular association, regulation | protein binding: PLK1 (induced) | note: meiotic maturation | PMID 26459104
- T176 phosphorylation: FSQHKTStIEDSKDN | function: molecular association, regulation | protein binding: PLK1 (induced) | note: meiotic maturation | PMID 26459104

Protein: Fbxo43 (F-box protein 43)
Protein type: Unknown function
UniProt: Q8CDI2
